Relations of Homo sapiens LINC01289 in Comparative Toxicogenomics Database, through Pathway Commons

LINC01289 is affected by fulvestrant [PMID 31601247].